Complex: Polycomb repressive complex 2.1, EZH1-RBBP7-PCL3-PALI1 variant
Organism: Homo sapiens
Complex Portal accession: CPX-2570
Also called: ESC/E(Z) complex; PRC2.1 complex

Histone-lysine N-methyltransferase which trimethylates Lys-10 (H3K9me3) and Lys-28 on histone H3 (H3K27me3) leading to transcriptional silencing of genes critical for development and stem cell differentiation. Also mediates mono and dimethylation of H3K27. PRC2 is preferably targeted to CpG islands in cells. EZH1-containing PRC2 displays a high binding affinity towards nucleosomes and exhibits chromatin compaction activity.

Properties: The core of PRC2 is organized into an upper catalytic lobe comprised of EZH1/2, EED, and the C-terminus of SUZ12, and a lower regulatory lobe containing RBBP4/7 and the N-terminus of SUZ12.

Gene Ontology: negative regulation of transcription by RNA polymerase II (GO:0000122); nucleus (GO:0005634); heterochromatin formation (GO:0031507); ESC/E(Z) complex (GO:0035098); histone methyltransferase activity (H3-K27 specific) (GO:0046976)

Components:
- EED (Polycomb protein EED, UniProt O75530)
- SUZ12 (Polycomb protein SUZ12, UniProt Q15022)
- RBBP7 (Histone-binding protein RBBP7, UniProt Q16576)
- PHF19 (PHD finger protein 19, UniProt Q5T6S3)
- EZH1 (Histone-lysine N-methyltransferase EZH1, UniProt Q92800)
- LCOR (Ligand-dependent corepressor, UniProt Q96JN0)

EC: 2.1.1.356
Rhea reactions: RHEA:60292
Evidence: biological system reconstruction evidence based on inference from background scientific knowledge used in manual assertion (ECO:0005547)
References: PMID 33514705, PMID 35800061